C1ql4 (MGI:MGI:3579909)
GO-CAM causal activity model. Organism: Mus musculus.

Annotated activities:
- C1ql4 has identical protein binding [direct assay: PMID 23449976]
- C1ql4 acts causally upstream of or within negative regulation of fibroblast proliferation [direct assay: PMID 23449976]
- C1ql4 acts causally upstream of or within negative regulation of ERK1 and ERK2 cascade [direct assay: PMID 23449976]
- C1ql4 acts causally upstream of or within negative regulation of fat cell differentiation [direct assay: PMID 23449976]
- C1ql4 has protein binding [physical interaction: PMID 21262840]
- C1ql4 has protein binding; input C1ql1 [physical interaction: PMID 23449976]
- C1ql4 has protein binding; input Erp44 [physical interaction: PMID 23449976]
- C1ql4 has protein binding; input C1ql3 [physical interaction: PMID 23449976]
- C1ql4 has protein binding; input C1ql2 [physical interaction: PMID 23449976]
Other statements:
- C1ql4 (located in extracellular region) [direct assay: PMID 23449976]